Possible Homo sapiens genes, matched automatically to the figure's text: NANOG, EGFR, BMI1, FGFR1, KLF4, IGF1R, SOX2, PAM

Caption: ncRNAs regulate PCa tumor stemness through the PAM signaling pathway. The blue color represents the inhibition of PCa tumor stemness. The red color represents the promotion of PCa tumor stemness
Paper: Exploring the roles of ncRNAs in prostate cancer via the PI3K/AKT/mTOR signaling pathway. Rongwang Guo, et al. Front Immunol. 2025;16(NA). PMC11959002, F6
Pathway figure: ncRNAs regulate PCa tumor stemness through the PAM signaling pathway
